Protein: App (amyloid beta precursor protein)
Organism: Mus musculus
Source: PhosphoSitePlus regulatory sites
Protein type: Apoptosis; Cell surface; Membrane protein, integral; Receptor, misc.; Transcription factor
UniProt: P12023-2

Modified sites with a known effect (6):
- S655 phosphorylation: LKKKQYTsIHHGVVE | domain APP_amyloid | function: molecular association, regulation; protein processing | protein binding: BACE (induced) | note: amyloidogenic processing | PMID 31287605
- T668 phosphorylation: VEVDAAVtPEERHLS | domain APP_amyloid | function: molecular association, regulation; intracellular localization | protein binding: Fe65 (disrupted); PIN1 (induced); 14-3-3 gamma (disrupted) | PMID 16223726; 16716194; 27325702
- S679 phosphorylation: DAEFGHDsGFEVRHQ | domain Beta-APP | function: molecular association, regulation; protein conformation | note: increases the number of binding proteins; aggregation by promotion of beta-sheet conformation, increased toxicity, degeneration of eyes induced and AB accumulation  in Drosophila | PMID 21527912; 27400251
- Y682 phosphorylation: SKMQQNGyENPTYKF | domain APP_amyloid | function: molecular association, regulation | protein binding: GRB2 (induced); SHC1 (induced) | PMID 15054097; 27325702
- S697 phosphorylation: FFAEDVGsNKGAIIG | domain Beta-APP | function: protein conformation | note: forms oligomers without fibril formation, intraneuronal deposition, increased toxicity in human neurons | PMID 26898910
- Y757 phosphorylation: SKMQQNGyENPTYKF | domain APP_amyloid | function: molecular association, regulation | protein binding: SHC1 (induced) | PMID 11877420
